4-(5-benzo(1,3)dioxol-5-yl-4-pyridin-2-yl-1H-imidazol-2-yl)benzamide (part 36 of 119)
Homo sapiens, Comparative Toxicogenomics Database, MeSH C459179

- [NOG protein co-treated with p-Chloromercuribenzoic Acid co-treated with dorsomorphin co-treated with 4-(5-benzo(1,3)dioxol-5-yl-4-pyridin-2-yl-1H-imidazol-2-yl)benzamide] results in decreased expression of FBXL14 mRNA (PMID 27188386)
- [NOG protein co-treated with Phenylmercuric Acetate co-treated with dorsomorphin co-treated with 4-(5-benzo(1,3)dioxol-5-yl-4-pyridin-2-yl-1H-imidazol-2-yl)benzamide] results in decreased expression of FBXL14 mRNA (PMID 27188386)
- [NOG protein co-treated with trichostatin A co-treated with dorsomorphin co-treated with 4-(5-benzo(1,3)dioxol-5-yl-4-pyridin-2-yl-1H-imidazol-2-yl)benzamide] results in decreased expression of FBXL14 mRNA (PMID 27188386)
- [NOG protein co-treated with Valproic Acid co-treated with dorsomorphin co-treated with 4-(5-benzo(1,3)dioxol-5-yl-4-pyridin-2-yl-1H-imidazol-2-yl)benzamide] results in decreased expression of FBXL14 mRNA (PMID 27188386)
- [NOG protein co-treated with Vorinostat co-treated with dorsomorphin co-treated with 4-(5-benzo(1,3)dioxol-5-yl-4-pyridin-2-yl-1H-imidazol-2-yl)benzamide] results in decreased expression of FBXL14 mRNA (PMID 27188386)
- [NOG protein co-treated with entinostat co-treated with dorsomorphin co-treated with 4-(5-benzo(1,3)dioxol-5-yl-4-pyridin-2-yl-1H-imidazol-2-yl)benzamide] results in increased expression of FBXL16 mRNA (PMID 27188386)
- [NOG protein co-treated with Valproic Acid co-treated with dorsomorphin co-treated with 4-(5-benzo(1,3)dioxol-5-yl-4-pyridin-2-yl-1H-imidazol-2-yl)benzamide] results in increased expression of FBXL16 mRNA (PMID 27188386)
- [NOG protein co-treated with entinostat co-treated with dorsomorphin co-treated with 4-(5-benzo(1,3)dioxol-5-yl-4-pyridin-2-yl-1H-imidazol-2-yl)benzamide] results in decreased expression of FBXL17 mRNA (PMID 27188386)
- [NOG protein co-treated with p-Chloromercuribenzoic Acid co-treated with dorsomorphin co-treated with 4-(5-benzo(1,3)dioxol-5-yl-4-pyridin-2-yl-1H-imidazol-2-yl)benzamide] results in decreased expression of FBXL17 mRNA (PMID 27188386)
- [NOG protein co-treated with Phenylmercuric Acetate co-treated with dorsomorphin co-treated with 4-(5-benzo(1,3)dioxol-5-yl-4-pyridin-2-yl-1H-imidazol-2-yl)benzamide] results in increased expression of FBXL17 mRNA (PMID 27188386)
- [NOG protein co-treated with Valproic Acid co-treated with dorsomorphin co-treated with 4-(5-benzo(1,3)dioxol-5-yl-4-pyridin-2-yl-1H-imidazol-2-yl)benzamide] results in decreased expression of FBXL17 mRNA (PMID 27188386)
- [NOG protein co-treated with Phenylmercuric Acetate co-treated with dorsomorphin co-treated with 4-(5-benzo(1,3)dioxol-5-yl-4-pyridin-2-yl-1H-imidazol-2-yl)benzamide] results in decreased expression of FBXL20 mRNA (PMID 27188386)
- [NOG protein co-treated with Valproic Acid co-treated with dorsomorphin co-treated with 4-(5-benzo(1,3)dioxol-5-yl-4-pyridin-2-yl-1H-imidazol-2-yl)benzamide] results in decreased expression of FBXL20 mRNA (PMID 27188386)
- [NOG protein co-treated with entinostat co-treated with dorsomorphin co-treated with 4-(5-benzo(1,3)dioxol-5-yl-4-pyridin-2-yl-1H-imidazol-2-yl)benzamide] results in increased expression of FBXL21P mRNA (PMID 27188386)
- [NOG protein co-treated with Valproic Acid co-treated with dorsomorphin co-treated with 4-(5-benzo(1,3)dioxol-5-yl-4-pyridin-2-yl-1H-imidazol-2-yl)benzamide] results in increased expression of FBXL21P mRNA (PMID 27188386)
- [NOG protein co-treated with Valproic Acid co-treated with dorsomorphin co-treated with 4-(5-benzo(1,3)dioxol-5-yl-4-pyridin-2-yl-1H-imidazol-2-yl)benzamide] results in decreased expression of FBXO11 mRNA (PMID 27188386)
- [NOG protein co-treated with Phenylmercuric Acetate co-treated with dorsomorphin co-treated with 4-(5-benzo(1,3)dioxol-5-yl-4-pyridin-2-yl-1H-imidazol-2-yl)benzamide] results in decreased expression of FBXO16 mRNA (PMID 27188386)
- [NOG protein co-treated with trichostatin A co-treated with dorsomorphin co-treated with 4-(5-benzo(1,3)dioxol-5-yl-4-pyridin-2-yl-1H-imidazol-2-yl)benzamide] results in decreased expression of FBXO16 mRNA (PMID 27188386)
- [NOG protein co-treated with Valproic Acid co-treated with dorsomorphin co-treated with 4-(5-benzo(1,3)dioxol-5-yl-4-pyridin-2-yl-1H-imidazol-2-yl)benzamide] results in decreased expression of FBXO16 mRNA (PMID 27188386)
- [NOG protein co-treated with Vorinostat co-treated with dorsomorphin co-treated with 4-(5-benzo(1,3)dioxol-5-yl-4-pyridin-2-yl-1H-imidazol-2-yl)benzamide] results in decreased expression of FBXO16 mRNA (PMID 27188386)
- [NOG protein co-treated with entinostat co-treated with dorsomorphin co-treated with 4-(5-benzo(1,3)dioxol-5-yl-4-pyridin-2-yl-1H-imidazol-2-yl)benzamide] results in increased expression of FBXO2 mRNA (PMID 27188386)
- [NOG protein co-treated with Panobinostat co-treated with dorsomorphin co-treated with 4-(5-benzo(1,3)dioxol-5-yl-4-pyridin-2-yl-1H-imidazol-2-yl)benzamide] results in increased expression of FBXO2 mRNA (PMID 27188386)
- [NOG protein co-treated with Valproic Acid co-treated with dorsomorphin co-treated with 4-(5-benzo(1,3)dioxol-5-yl-4-pyridin-2-yl-1H-imidazol-2-yl)benzamide] results in increased expression of FBXO2 mRNA (PMID 27188386)
- [NOG protein co-treated with Valproic Acid co-treated with dorsomorphin co-treated with 4-(5-benzo(1,3)dioxol-5-yl-4-pyridin-2-yl-1H-imidazol-2-yl)benzamide] results in increased expression of FBXO25 mRNA (PMID 27188386)
- [NOG protein co-treated with p-Chloromercuribenzoic Acid co-treated with dorsomorphin co-treated with 4-(5-benzo(1,3)dioxol-5-yl-4-pyridin-2-yl-1H-imidazol-2-yl)benzamide] results in decreased expression of FBXO3 mRNA (PMID 27188386)
- [NOG protein co-treated with Phenylmercuric Acetate co-treated with dorsomorphin co-treated with 4-(5-benzo(1,3)dioxol-5-yl-4-pyridin-2-yl-1H-imidazol-2-yl)benzamide] results in decreased expression of FBXO31 mRNA (PMID 27188386)
- [NOG protein co-treated with belinostat co-treated with dorsomorphin co-treated with 4-(5-benzo(1,3)dioxol-5-yl-4-pyridin-2-yl-1H-imidazol-2-yl)benzamide] results in decreased expression of FBXO43 mRNA (PMID 27188386)
- [NOG protein co-treated with Phenylmercuric Acetate co-treated with dorsomorphin co-treated with 4-(5-benzo(1,3)dioxol-5-yl-4-pyridin-2-yl-1H-imidazol-2-yl)benzamide] results in decreased expression of FBXO5 mRNA (PMID 27188386)
- [NOG protein co-treated with trichostatin A co-treated with dorsomorphin co-treated with 4-(5-benzo(1,3)dioxol-5-yl-4-pyridin-2-yl-1H-imidazol-2-yl)benzamide] results in decreased expression of FBXO5 mRNA (PMID 27188386)
- [NOG protein co-treated with entinostat co-treated with dorsomorphin co-treated with 4-(5-benzo(1,3)dioxol-5-yl-4-pyridin-2-yl-1H-imidazol-2-yl)benzamide] results in decreased expression of FBXO9 mRNA (PMID 27188386)
- [NOG protein co-treated with mercuric bromide co-treated with dorsomorphin co-treated with 4-(5-benzo(1,3)dioxol-5-yl-4-pyridin-2-yl-1H-imidazol-2-yl)benzamide] results in decreased expression of FBXO9 mRNA (PMID 27188386)
- [NOG protein co-treated with Panobinostat co-treated with dorsomorphin co-treated with 4-(5-benzo(1,3)dioxol-5-yl-4-pyridin-2-yl-1H-imidazol-2-yl)benzamide] results in decreased expression of FBXO9 mRNA (PMID 27188386)
- [NOG protein co-treated with p-Chloromercuribenzoic Acid co-treated with dorsomorphin co-treated with 4-(5-benzo(1,3)dioxol-5-yl-4-pyridin-2-yl-1H-imidazol-2-yl)benzamide] results in decreased expression of FBXO9 mRNA (PMID 27188386)
- [NOG protein co-treated with Phenylmercuric Acetate co-treated with dorsomorphin co-treated with 4-(5-benzo(1,3)dioxol-5-yl-4-pyridin-2-yl-1H-imidazol-2-yl)benzamide] affects the expression of FBXO9 mRNA (PMID 27188386)
- [NOG protein co-treated with Valproic Acid co-treated with dorsomorphin co-treated with 4-(5-benzo(1,3)dioxol-5-yl-4-pyridin-2-yl-1H-imidazol-2-yl)benzamide] results in decreased expression of FBXO9 mRNA (PMID 27188386)
- [NOG protein co-treated with Phenylmercuric Acetate co-treated with dorsomorphin co-treated with 4-(5-benzo(1,3)dioxol-5-yl-4-pyridin-2-yl-1H-imidazol-2-yl)benzamide] results in decreased expression of FBXW4 mRNA (PMID 27188386)
- [NOG protein co-treated with Valproic Acid co-treated with dorsomorphin co-treated with 4-(5-benzo(1,3)dioxol-5-yl-4-pyridin-2-yl-1H-imidazol-2-yl)benzamide] results in decreased expression of FBXW4 mRNA (PMID 27188386)
- [NOG protein co-treated with Phenylmercuric Acetate co-treated with dorsomorphin co-treated with 4-(5-benzo(1,3)dioxol-5-yl-4-pyridin-2-yl-1H-imidazol-2-yl)benzamide] results in decreased expression of FCF1 mRNA (PMID 27188386)
- [NOG protein co-treated with Phenylmercuric Acetate co-treated with dorsomorphin co-treated with 4-(5-benzo(1,3)dioxol-5-yl-4-pyridin-2-yl-1H-imidazol-2-yl)benzamide] results in decreased expression of FCHSD2 mRNA (PMID 27188386)
- [NOG protein co-treated with trichostatin A co-treated with dorsomorphin co-treated with 4-(5-benzo(1,3)dioxol-5-yl-4-pyridin-2-yl-1H-imidazol-2-yl)benzamide] results in decreased expression of FCHSD2 mRNA (PMID 27188386)
- [LDN 193189 co-treated with 4-(5-benzo(1,3)dioxol-5-yl-4-pyridin-2-yl-1H-imidazol-2-yl)benzamide co-treated with FGF2 protein] results in decreased expression of FDFT1 protein (PMID 37664457)
- [NOG protein co-treated with p-Chloromercuribenzoic Acid co-treated with dorsomorphin co-treated with 4-(5-benzo(1,3)dioxol-5-yl-4-pyridin-2-yl-1H-imidazol-2-yl)benzamide] results in decreased expression of FDFT1 mRNA (PMID 27188386)
- [NOG protein co-treated with Phenylmercuric Acetate co-treated with dorsomorphin co-treated with 4-(5-benzo(1,3)dioxol-5-yl-4-pyridin-2-yl-1H-imidazol-2-yl)benzamide] results in decreased expression of FDFT1 mRNA (PMID 27188386)
- [LDN 193189 co-treated with 4-(5-benzo(1,3)dioxol-5-yl-4-pyridin-2-yl-1H-imidazol-2-yl)benzamide co-treated with FGF2 protein] results in increased expression of FDPS protein (PMID 37664457)
- [LDN 193189 co-treated with 4-(5-benzo(1,3)dioxol-5-yl-4-pyridin-2-yl-1H-imidazol-2-yl)benzamide co-treated with FGF2 protein] results in increased expression of FDXR protein (PMID 37664457)
- [NOG protein co-treated with entinostat co-treated with dorsomorphin co-treated with 4-(5-benzo(1,3)dioxol-5-yl-4-pyridin-2-yl-1H-imidazol-2-yl)benzamide] results in increased expression of FDXR mRNA (PMID 27188386)
- [NOG protein co-treated with mercuric bromide co-treated with dorsomorphin co-treated with 4-(5-benzo(1,3)dioxol-5-yl-4-pyridin-2-yl-1H-imidazol-2-yl)benzamide] results in increased expression of FECH mRNA (PMID 27188386)
- [NOG protein co-treated with p-Chloromercuribenzoic Acid co-treated with dorsomorphin co-treated with 4-(5-benzo(1,3)dioxol-5-yl-4-pyridin-2-yl-1H-imidazol-2-yl)benzamide] results in increased expression of FECH mRNA (PMID 27188386)
- [NOG protein co-treated with Phenylmercuric Acetate co-treated with dorsomorphin co-treated with 4-(5-benzo(1,3)dioxol-5-yl-4-pyridin-2-yl-1H-imidazol-2-yl)benzamide] results in increased expression of FECH mRNA (PMID 27188386)
- [NOG protein co-treated with Phenylmercuric Acetate co-treated with dorsomorphin co-treated with 4-(5-benzo(1,3)dioxol-5-yl-4-pyridin-2-yl-1H-imidazol-2-yl)benzamide] results in increased expression of FER mRNA (PMID 27188386)
- [NOG protein co-treated with trichostatin A co-treated with dorsomorphin co-treated with 4-(5-benzo(1,3)dioxol-5-yl-4-pyridin-2-yl-1H-imidazol-2-yl)benzamide] results in increased expression of FER mRNA (PMID 27188386)
- [NOG protein co-treated with Valproic Acid co-treated with dorsomorphin co-treated with 4-(5-benzo(1,3)dioxol-5-yl-4-pyridin-2-yl-1H-imidazol-2-yl)benzamide] results in increased expression of FER mRNA (PMID 27188386)
- [NOG protein co-treated with entinostat co-treated with dorsomorphin co-treated with 4-(5-benzo(1,3)dioxol-5-yl-4-pyridin-2-yl-1H-imidazol-2-yl)benzamide] results in increased expression of FERMT1 mRNA (PMID 27188386)
- [NOG protein co-treated with Panobinostat co-treated with dorsomorphin co-treated with 4-(5-benzo(1,3)dioxol-5-yl-4-pyridin-2-yl-1H-imidazol-2-yl)benzamide] results in increased expression of FERMT1 mRNA (PMID 27188386)
- [NOG protein co-treated with Phenylmercuric Acetate co-treated with dorsomorphin co-treated with 4-(5-benzo(1,3)dioxol-5-yl-4-pyridin-2-yl-1H-imidazol-2-yl)benzamide] results in increased expression of FERMT1 mRNA (PMID 27188386)
- [NOG protein co-treated with trichostatin A co-treated with dorsomorphin co-treated with 4-(5-benzo(1,3)dioxol-5-yl-4-pyridin-2-yl-1H-imidazol-2-yl)benzamide] results in increased expression of FERMT1 mRNA (PMID 27188386)
- [NOG protein co-treated with Valproic Acid co-treated with dorsomorphin co-treated with 4-(5-benzo(1,3)dioxol-5-yl-4-pyridin-2-yl-1H-imidazol-2-yl)benzamide] results in increased expression of FERMT1 mRNA (PMID 27188386)
- [NOG protein co-treated with mercuric bromide co-treated with dorsomorphin co-treated with 4-(5-benzo(1,3)dioxol-5-yl-4-pyridin-2-yl-1H-imidazol-2-yl)benzamide] results in decreased expression of FEZ1 mRNA (PMID 27188386)
- [NOG protein co-treated with Panobinostat co-treated with dorsomorphin co-treated with 4-(5-benzo(1,3)dioxol-5-yl-4-pyridin-2-yl-1H-imidazol-2-yl)benzamide] results in decreased expression of FEZ1 mRNA (PMID 27188386)
- [NOG protein co-treated with p-Chloromercuribenzoic Acid co-treated with dorsomorphin co-treated with 4-(5-benzo(1,3)dioxol-5-yl-4-pyridin-2-yl-1H-imidazol-2-yl)benzamide] results in decreased expression of FEZ1 mRNA (PMID 27188386)
- [NOG protein co-treated with Phenylmercuric Acetate co-treated with dorsomorphin co-treated with 4-(5-benzo(1,3)dioxol-5-yl-4-pyridin-2-yl-1H-imidazol-2-yl)benzamide] results in decreased expression of FEZ1 mRNA (PMID 27188386)
- [NOG protein co-treated with trichostatin A co-treated with dorsomorphin co-treated with 4-(5-benzo(1,3)dioxol-5-yl-4-pyridin-2-yl-1H-imidazol-2-yl)benzamide] results in decreased expression of FEZ1 mRNA (PMID 27188386)
- [NOG protein co-treated with Valproic Acid co-treated with dorsomorphin co-treated with 4-(5-benzo(1,3)dioxol-5-yl-4-pyridin-2-yl-1H-imidazol-2-yl)benzamide] results in decreased expression of FEZ1 mRNA (PMID 27188386)
- [NOG protein co-treated with entinostat co-treated with dorsomorphin co-treated with 4-(5-benzo(1,3)dioxol-5-yl-4-pyridin-2-yl-1H-imidazol-2-yl)benzamide] results in decreased expression of FEZF2 mRNA (PMID 27188386)
- [NOG protein co-treated with mercuric bromide co-treated with dorsomorphin co-treated with 4-(5-benzo(1,3)dioxol-5-yl-4-pyridin-2-yl-1H-imidazol-2-yl)benzamide] results in decreased expression of FEZF2 mRNA (PMID 27188386)
- [NOG protein co-treated with Panobinostat co-treated with dorsomorphin co-treated with 4-(5-benzo(1,3)dioxol-5-yl-4-pyridin-2-yl-1H-imidazol-2-yl)benzamide] results in decreased expression of FEZF2 mRNA (PMID 27188386)
- [NOG protein co-treated with p-Chloromercuribenzoic Acid co-treated with dorsomorphin co-treated with 4-(5-benzo(1,3)dioxol-5-yl-4-pyridin-2-yl-1H-imidazol-2-yl)benzamide] results in decreased expression of FEZF2 mRNA (PMID 27188386)
- [NOG protein co-treated with Phenylmercuric Acetate co-treated with dorsomorphin co-treated with 4-(5-benzo(1,3)dioxol-5-yl-4-pyridin-2-yl-1H-imidazol-2-yl)benzamide] results in decreased expression of FEZF2 mRNA (PMID 27188386)
- [NOG protein co-treated with trichostatin A co-treated with dorsomorphin co-treated with 4-(5-benzo(1,3)dioxol-5-yl-4-pyridin-2-yl-1H-imidazol-2-yl)benzamide] results in decreased expression of FEZF2 mRNA (PMID 27188386)
- [NOG protein co-treated with Valproic Acid co-treated with dorsomorphin co-treated with 4-(5-benzo(1,3)dioxol-5-yl-4-pyridin-2-yl-1H-imidazol-2-yl)benzamide] results in decreased expression of FEZF2 mRNA (PMID 27188386)
- [NOG protein co-treated with Vorinostat co-treated with dorsomorphin co-treated with 4-(5-benzo(1,3)dioxol-5-yl-4-pyridin-2-yl-1H-imidazol-2-yl)benzamide] results in decreased expression of FEZF2 mRNA (PMID 27188386)
- [NOG protein co-treated with mercuric bromide co-treated with dorsomorphin co-treated with 4-(5-benzo(1,3)dioxol-5-yl-4-pyridin-2-yl-1H-imidazol-2-yl)benzamide] results in increased expression of FGB mRNA (PMID 27188386)
- [NOG protein co-treated with Phenylmercuric Acetate co-treated with dorsomorphin co-treated with 4-(5-benzo(1,3)dioxol-5-yl-4-pyridin-2-yl-1H-imidazol-2-yl)benzamide] results in increased expression of FGB mRNA (PMID 27188386)
- [NOG protein co-treated with Valproic Acid co-treated with dorsomorphin co-treated with 4-(5-benzo(1,3)dioxol-5-yl-4-pyridin-2-yl-1H-imidazol-2-yl)benzamide] results in decreased expression of FGB mRNA (PMID 27188386)
- [NOG protein co-treated with Valproic Acid co-treated with dorsomorphin co-treated with 4-(5-benzo(1,3)dioxol-5-yl-4-pyridin-2-yl-1H-imidazol-2-yl)benzamide] results in increased expression of FGD3 mRNA (PMID 27188386)
- [NOG protein co-treated with Phenylmercuric Acetate co-treated with dorsomorphin co-treated with 4-(5-benzo(1,3)dioxol-5-yl-4-pyridin-2-yl-1H-imidazol-2-yl)benzamide] results in decreased expression of FGD4 mRNA (PMID 27188386)
- [NOG protein co-treated with Valproic Acid co-treated with dorsomorphin co-treated with 4-(5-benzo(1,3)dioxol-5-yl-4-pyridin-2-yl-1H-imidazol-2-yl)benzamide] results in decreased expression of FGD4 mRNA (PMID 27188386)
- [NOG protein co-treated with entinostat co-treated with dorsomorphin co-treated with 4-(5-benzo(1,3)dioxol-5-yl-4-pyridin-2-yl-1H-imidazol-2-yl)benzamide] results in increased expression of FGD5 mRNA (PMID 27188386)
- [NOG protein co-treated with Panobinostat co-treated with dorsomorphin co-treated with 4-(5-benzo(1,3)dioxol-5-yl-4-pyridin-2-yl-1H-imidazol-2-yl)benzamide] results in increased expression of FGD5 mRNA (PMID 27188386)
- [NOG protein co-treated with Phenylmercuric Acetate co-treated with dorsomorphin co-treated with 4-(5-benzo(1,3)dioxol-5-yl-4-pyridin-2-yl-1H-imidazol-2-yl)benzamide] results in increased expression of FGD5 mRNA (PMID 27188386)
- [NOG protein co-treated with trichostatin A co-treated with dorsomorphin co-treated with 4-(5-benzo(1,3)dioxol-5-yl-4-pyridin-2-yl-1H-imidazol-2-yl)benzamide] results in increased expression of FGD5 mRNA (PMID 27188386)
- [NOG protein co-treated with Valproic Acid co-treated with dorsomorphin co-treated with 4-(5-benzo(1,3)dioxol-5-yl-4-pyridin-2-yl-1H-imidazol-2-yl)benzamide] results in increased expression of FGD5 mRNA (PMID 27188386)
- [NOG protein co-treated with Phenylmercuric Acetate co-treated with dorsomorphin co-treated with 4-(5-benzo(1,3)dioxol-5-yl-4-pyridin-2-yl-1H-imidazol-2-yl)benzamide] results in increased expression of FGD6 mRNA (PMID 27188386)
- [NOG protein co-treated with Valproic Acid co-treated with dorsomorphin co-treated with 4-(5-benzo(1,3)dioxol-5-yl-4-pyridin-2-yl-1H-imidazol-2-yl)benzamide] results in increased expression of FGF1 mRNA (PMID 27188386)
- [NOG protein co-treated with entinostat co-treated with dorsomorphin co-treated with 4-(5-benzo(1,3)dioxol-5-yl-4-pyridin-2-yl-1H-imidazol-2-yl)benzamide] results in increased expression of FGF11 mRNA (PMID 27188386)
- [NOG protein co-treated with trichostatin A co-treated with dorsomorphin co-treated with 4-(5-benzo(1,3)dioxol-5-yl-4-pyridin-2-yl-1H-imidazol-2-yl)benzamide] results in decreased expression of FGF12 mRNA (PMID 27188386)
- [NOG protein co-treated with trichostatin A co-treated with dorsomorphin co-treated with 4-(5-benzo(1,3)dioxol-5-yl-4-pyridin-2-yl-1H-imidazol-2-yl)benzamide] results in decreased expression of FGF13 mRNA (PMID 27188386)
- [NOG protein co-treated with Phenylmercuric Acetate co-treated with dorsomorphin co-treated with 4-(5-benzo(1,3)dioxol-5-yl-4-pyridin-2-yl-1H-imidazol-2-yl)benzamide] results in decreased expression of FGF13-AS1 mRNA (PMID 27188386)
- [NOG protein co-treated with Valproic Acid co-treated with dorsomorphin co-treated with 4-(5-benzo(1,3)dioxol-5-yl-4-pyridin-2-yl-1H-imidazol-2-yl)benzamide] results in decreased expression of FGF13-AS1 mRNA (PMID 27188386)
- [NOG protein co-treated with Phenylmercuric Acetate co-treated with dorsomorphin co-treated with 4-(5-benzo(1,3)dioxol-5-yl-4-pyridin-2-yl-1H-imidazol-2-yl)benzamide] results in decreased expression of FGF14 mRNA (PMID 27188386)
- [NOG protein co-treated with Phenylmercuric Acetate co-treated with dorsomorphin co-treated with 4-(5-benzo(1,3)dioxol-5-yl-4-pyridin-2-yl-1H-imidazol-2-yl)benzamide] results in decreased expression of FGF14-AS2 mRNA (PMID 27188386)
- [NOG protein co-treated with trichostatin A co-treated with dorsomorphin co-treated with 4-(5-benzo(1,3)dioxol-5-yl-4-pyridin-2-yl-1H-imidazol-2-yl)benzamide] results in decreased expression of FGF14-AS2 mRNA (PMID 27188386)
- [NOG protein co-treated with entinostat co-treated with dorsomorphin co-treated with 4-(5-benzo(1,3)dioxol-5-yl-4-pyridin-2-yl-1H-imidazol-2-yl)benzamide] results in increased expression of FGF18 mRNA (PMID 27188386)
- [NOG protein co-treated with Panobinostat co-treated with dorsomorphin co-treated with 4-(5-benzo(1,3)dioxol-5-yl-4-pyridin-2-yl-1H-imidazol-2-yl)benzamide] results in increased expression of FGF18 mRNA (PMID 27188386)
- [NOG protein co-treated with Phenylmercuric Acetate co-treated with dorsomorphin co-treated with 4-(5-benzo(1,3)dioxol-5-yl-4-pyridin-2-yl-1H-imidazol-2-yl)benzamide] results in increased expression of FGF18 mRNA (PMID 27188386)
- [NOG protein co-treated with entinostat co-treated with dorsomorphin co-treated with 4-(5-benzo(1,3)dioxol-5-yl-4-pyridin-2-yl-1H-imidazol-2-yl)benzamide] results in increased expression of FGF19 mRNA (PMID 27188386)
- [NOG protein co-treated with Panobinostat co-treated with dorsomorphin co-treated with 4-(5-benzo(1,3)dioxol-5-yl-4-pyridin-2-yl-1H-imidazol-2-yl)benzamide] results in increased expression of FGF19 mRNA (PMID 27188386)
- 4-(5-benzo(1,3)dioxol-5-yl-4-pyridin-2-yl-1H-imidazol-2-yl)benzamide inhibits the reaction [Sodium Chloride results in increased secretion of FGF2 protein] (PMID 26800359)
- [FGF2 protein co-treated with 4-(5-benzo(1,3)dioxol-5-yl-4-pyridin-2-yl-1H-imidazol-2-yl)benzamide co-treated with LDN 193189] results in increased expression of GAD1 mRNA (PMID 32733202)
- [FGF2 protein co-treated with 4-(5-benzo(1,3)dioxol-5-yl-4-pyridin-2-yl-1H-imidazol-2-yl)benzamide co-treated with LDN 193189] results in increased expression of MAP2 mRNA (PMID 32733202)
- [FGF2 protein co-treated with 4-(5-benzo(1,3)dioxol-5-yl-4-pyridin-2-yl-1H-imidazol-2-yl)benzamide co-treated with LDN 193189] results in increased expression of MAP2 protein (PMID 32733202)
- [FGF2 protein co-treated with 4-(5-benzo(1,3)dioxol-5-yl-4-pyridin-2-yl-1H-imidazol-2-yl)benzamide co-treated with LDN 193189] results in increased expression of PAX6 mRNA (PMID 32733202)
- [FGF2 protein co-treated with 4-(5-benzo(1,3)dioxol-5-yl-4-pyridin-2-yl-1H-imidazol-2-yl)benzamide co-treated with LDN 193189] results in increased expression of PAX6 protein (PMID 32733202)
- [FGF2 protein co-treated with 4-(5-benzo(1,3)dioxol-5-yl-4-pyridin-2-yl-1H-imidazol-2-yl)benzamide co-treated with LDN 193189] results in increased expression of SLC17A7 mRNA (PMID 32733202)
- [LDN 193189 co-treated with 4-(5-benzo(1,3)dioxol-5-yl-4-pyridin-2-yl-1H-imidazol-2-yl)benzamide co-treated with FGF2 protein] results in decreased expression of FGF2 protein (PMID 37664457)
- [LDN 193189 co-treated with 4-(5-benzo(1,3)dioxol-5-yl-4-pyridin-2-yl-1H-imidazol-2-yl)benzamide co-treated with FGF2 protein] results in decreased expression of FKBP4 protein (PMID 37664457)
- [LDN 193189 co-treated with 4-(5-benzo(1,3)dioxol-5-yl-4-pyridin-2-yl-1H-imidazol-2-yl)benzamide co-treated with FGF2 protein] results in decreased expression of FKBP8 protein (PMID 37664457)
- [LDN 193189 co-treated with 4-(5-benzo(1,3)dioxol-5-yl-4-pyridin-2-yl-1H-imidazol-2-yl)benzamide co-treated with FGF2 protein] results in decreased expression of FLNA protein (PMID 37664457)
- [LDN 193189 co-treated with 4-(5-benzo(1,3)dioxol-5-yl-4-pyridin-2-yl-1H-imidazol-2-yl)benzamide co-treated with FGF2 protein] results in decreased expression of FLNB protein (PMID 37664457)
- [LDN 193189 co-treated with 4-(5-benzo(1,3)dioxol-5-yl-4-pyridin-2-yl-1H-imidazol-2-yl)benzamide co-treated with FGF2 protein] results in decreased expression of FLNC protein (PMID 37664457)
- [LDN 193189 co-treated with 4-(5-benzo(1,3)dioxol-5-yl-4-pyridin-2-yl-1H-imidazol-2-yl)benzamide co-treated with FGF2 protein] results in decreased expression of FTSJ3 protein (PMID 37664457)
- [LDN 193189 co-treated with 4-(5-benzo(1,3)dioxol-5-yl-4-pyridin-2-yl-1H-imidazol-2-yl)benzamide co-treated with FGF2 protein] results in decreased expression of FXR1 protein (PMID 37664457)
- [LDN 193189 co-treated with 4-(5-benzo(1,3)dioxol-5-yl-4-pyridin-2-yl-1H-imidazol-2-yl)benzamide co-treated with FGF2 protein] results in decreased expression of G3BP1 protein (PMID 37664457)
- [LDN 193189 co-treated with 4-(5-benzo(1,3)dioxol-5-yl-4-pyridin-2-yl-1H-imidazol-2-yl)benzamide co-treated with FGF2 protein] results in decreased expression of G3BP2 protein (PMID 37664457)
- [LDN 193189 co-treated with 4-(5-benzo(1,3)dioxol-5-yl-4-pyridin-2-yl-1H-imidazol-2-yl)benzamide co-treated with FGF2 protein] results in decreased expression of GALNT7 protein (PMID 37664457)
- [LDN 193189 co-treated with 4-(5-benzo(1,3)dioxol-5-yl-4-pyridin-2-yl-1H-imidazol-2-yl)benzamide co-treated with FGF2 protein] results in decreased expression of GAR1 protein (PMID 37664457)
- [LDN 193189 co-treated with 4-(5-benzo(1,3)dioxol-5-yl-4-pyridin-2-yl-1H-imidazol-2-yl)benzamide co-treated with FGF2 protein] results in decreased expression of GARS1 protein (PMID 37664457)
- [LDN 193189 co-treated with 4-(5-benzo(1,3)dioxol-5-yl-4-pyridin-2-yl-1H-imidazol-2-yl)benzamide co-treated with FGF2 protein] results in decreased expression of GART protein (PMID 37664457)
- [LDN 193189 co-treated with 4-(5-benzo(1,3)dioxol-5-yl-4-pyridin-2-yl-1H-imidazol-2-yl)benzamide co-treated with FGF2 protein] results in decreased expression of GCN1 protein (PMID 37664457)
- [LDN 193189 co-treated with 4-(5-benzo(1,3)dioxol-5-yl-4-pyridin-2-yl-1H-imidazol-2-yl)benzamide co-treated with FGF2 protein] results in decreased expression of GFM1 protein (PMID 37664457)
- [LDN 193189 co-treated with 4-(5-benzo(1,3)dioxol-5-yl-4-pyridin-2-yl-1H-imidazol-2-yl)benzamide co-treated with FGF2 protein] results in decreased expression of GFPT1 protein (PMID 37664457)
- [LDN 193189 co-treated with 4-(5-benzo(1,3)dioxol-5-yl-4-pyridin-2-yl-1H-imidazol-2-yl)benzamide co-treated with FGF2 protein] results in decreased expression of GFUS protein (PMID 37664457)
- [LDN 193189 co-treated with 4-(5-benzo(1,3)dioxol-5-yl-4-pyridin-2-yl-1H-imidazol-2-yl)benzamide co-treated with FGF2 protein] results in decreased expression of GJA1 protein (PMID 37664457)
- [LDN 193189 co-treated with 4-(5-benzo(1,3)dioxol-5-yl-4-pyridin-2-yl-1H-imidazol-2-yl)benzamide co-treated with FGF2 protein] results in decreased expression of GLRX3 protein (PMID 37664457)
- [LDN 193189 co-treated with 4-(5-benzo(1,3)dioxol-5-yl-4-pyridin-2-yl-1H-imidazol-2-yl)benzamide co-treated with FGF2 protein] results in decreased expression of GLS protein (PMID 37664457)
- [LDN 193189 co-treated with 4-(5-benzo(1,3)dioxol-5-yl-4-pyridin-2-yl-1H-imidazol-2-yl)benzamide co-treated with FGF2 protein] results in decreased expression of GNL2 protein (PMID 37664457)
- [LDN 193189 co-treated with 4-(5-benzo(1,3)dioxol-5-yl-4-pyridin-2-yl-1H-imidazol-2-yl)benzamide co-treated with FGF2 protein] results in decreased expression of GNL3 protein (PMID 37664457)
- [LDN 193189 co-treated with 4-(5-benzo(1,3)dioxol-5-yl-4-pyridin-2-yl-1H-imidazol-2-yl)benzamide co-treated with FGF2 protein] results in decreased expression of GOLM1 protein (PMID 37664457)
- [LDN 193189 co-treated with 4-(5-benzo(1,3)dioxol-5-yl-4-pyridin-2-yl-1H-imidazol-2-yl)benzamide co-treated with FGF2 protein] results in decreased expression of GPC4 protein (PMID 37664457)
- [LDN 193189 co-treated with 4-(5-benzo(1,3)dioxol-5-yl-4-pyridin-2-yl-1H-imidazol-2-yl)benzamide co-treated with FGF2 protein] results in decreased expression of GPI protein (PMID 37664457)
- [LDN 193189 co-treated with 4-(5-benzo(1,3)dioxol-5-yl-4-pyridin-2-yl-1H-imidazol-2-yl)benzamide co-treated with FGF2 protein] results in decreased expression of GPX8 protein (PMID 37664457)
- [LDN 193189 co-treated with 4-(5-benzo(1,3)dioxol-5-yl-4-pyridin-2-yl-1H-imidazol-2-yl)benzamide co-treated with FGF2 protein] results in decreased expression of GRPEL1 protein (PMID 37664457)
- [LDN 193189 co-treated with 4-(5-benzo(1,3)dioxol-5-yl-4-pyridin-2-yl-1H-imidazol-2-yl)benzamide co-treated with FGF2 protein] results in decreased expression of GRSF1 protein (PMID 37664457)
- [LDN 193189 co-treated with 4-(5-benzo(1,3)dioxol-5-yl-4-pyridin-2-yl-1H-imidazol-2-yl)benzamide co-treated with FGF2 protein] results in decreased expression of GSTO1 protein (PMID 37664457)
- [LDN 193189 co-treated with 4-(5-benzo(1,3)dioxol-5-yl-4-pyridin-2-yl-1H-imidazol-2-yl)benzamide co-treated with FGF2 protein] results in decreased expression of GTPBP4 protein (PMID 37664457)
- [LDN 193189 co-treated with 4-(5-benzo(1,3)dioxol-5-yl-4-pyridin-2-yl-1H-imidazol-2-yl)benzamide co-treated with FGF2 protein] results in decreased expression of GULP1 protein (PMID 37664457)
- [LDN 193189 co-treated with 4-(5-benzo(1,3)dioxol-5-yl-4-pyridin-2-yl-1H-imidazol-2-yl)benzamide co-treated with FGF2 protein] results in decreased expression of H1-5 protein (PMID 37664457)
- [LDN 193189 co-treated with 4-(5-benzo(1,3)dioxol-5-yl-4-pyridin-2-yl-1H-imidazol-2-yl)benzamide co-treated with FGF2 protein] results in decreased expression of HCCS protein (PMID 37664457)
- [LDN 193189 co-treated with 4-(5-benzo(1,3)dioxol-5-yl-4-pyridin-2-yl-1H-imidazol-2-yl)benzamide co-treated with FGF2 protein] results in decreased expression of HDLBP protein (PMID 37664457)
